C1 Compound Utilization and Assimilation

ModelSEED biochemistry holds 173 reactions in this class.

Broader classes: Degradation/Utilization/Assimilation

Narrower classes: Autotrophic CO2 Fixation; CO2 Fixation; Formaldehyde Assimilation; Formaldehyde Oxidation; methane oxidation to methanol; Methanol Oxidation; Reductive TCA Cycles

Pathways whose reactions all fall in this class (44):
- 3-hydroxypropanoate cycle (16 reactions)
- 3-hydroxypropanoate/4-hydroxybutanate cycle (23 reactions)
- acetyl-CoA biosynthesis III (from citrate) (1 reactions)
- Calvin-Benson-Bassham cycle (13 reactions)
- carbon monoxide oxidation to CO2 (1 reactions)
- CO2 fixation into oxaloacetate (anaplerotic) (2 reactions)
- crotonyl-CoA/ethylmalonyl-CoA/hydroxybutyryl-CoA cycle (engineered) (16 reactions)
- D-sorbitol biosynthesis I (3 reactions)
- formaldehyde assimilation I (serine pathway) (17 reactions)
- formaldehyde assimilation II (assimilatory RuMP Cycle) (10 reactions)
- formaldehyde assimilation III (dihydroxyacetone cycle) (13 reactions)
- formaldehyde oxidation I (9 reactions)
- formaldehyde oxidation II (glutathione-dependent) (5 reactions)
- formaldehyde oxidation III (mycothiol-dependent) (3 reactions)
- formaldehyde oxidation IV (thiol-independent) (1 reactions)
- formaldehyde oxidation V (bacillithiol-dependent) (3 reactions)
- formaldehyde oxidation VI (H4MPT pathway) (6 reactions)
- formaldehyde oxidation VII (THF pathway) (8 reactions)
- formate assimilation into 5,10-methylenetetrahydrofolate (6 reactions)
- formate oxidation to CO2 (1 reactions)
- glycine biosynthesis I (2 reactions)
- glyoxylate assimilation (15 reactions)
- incomplete reductive TCA cycle (8 reactions)
- methane oxidation to methanol I (3 reactions)
- methane oxidation to methanol II (9 reactions)
- methanogenesis from methanol (4 reactions)
- methanol and methylamine oxidation to formaldehyde (3 reactions)
- methanol oxidation to formaldehyde I (1 reactions)
- methanol oxidation to formaldehyde II (1 reactions)
- methanol oxidation to formaldehyde III (2 reactions)
- methanol oxidation to formaldehyde IV (2 reactions)
- methylamine degradation I (2 reactions)
- nitrite-dependent anaerobic methane oxidation (5 reactions)
- pentose phosphate pathway (non-oxidative branch) (6 reactions)
- pentose phosphate pathway (oxidative branch) II (2 reactions)
- pentose phosphate pathway (partial) (3 reactions)
- propanoyl CoA degradation I (4 reactions)
- reductive acetyl coenzyme A pathway I (homoacetogenic bacteria) (17 reactions)
- reductive acetyl coenzyme A pathway II (autotrophic methanogens) (12 reactions)
- reductive monocarboxylic acid cycle (3 reactions)
- reductive TCA cycle I (14 reactions)
- reductive TCA cycle II (13 reactions)
- superpathway of C1 compounds oxidation to CO2 (19 reactions)
- superpathway of the 3-hydroxypropanoate cycle (21 reactions)